MNXR174985: guanine-transporting ATPase

Reaction: H(+) (MNXM1) [side 1] + ADP (MNXM40333) [side 1] + guanine (MNXM733114) [side 1] + phosphate (MNXM9) [side 1] = ATP (MNXM3) [side 1] + guanine (MNXM733114) [side 2] + H2O (WATER) [side 1]
Mass and charge balanced. Transport between compartments.
Compounds:
- H(+) (MNXM1; mnx:PROTON), H, charge 1, SMILES [H+]
- ADP (MNXM40333; chebi:456216), C10H12N5O10P2, charge -3, SMILES NC1=NC=NC2=C1N=CN2[C@@H]1O[C@H](COP(=O)([O-])OP(=O)([O-])[O-])[C@@H](O)[C@H]1O
- guanine (MNXM733114; chebi:16235), C5H5N5O, charge 0, SMILES NC1=NC2=C(N=CN2)C(=O)N1
- phosphate (MNXM9; chebi:43474), HO4P, charge -2, SMILES [H]OP(=O)([O-])[O-]
- ATP (MNXM3; chebi:30616), C10H12N5O13P3, charge -4, SMILES NC1=NC=NC2=C1N=CN2[C@@H]1O[C@H](COP(=O)([O-])OP(=O)([O-])OP(=O)([O-])[O-])[C@@H](O)[C@H]1O
- H2O (WATER; mnx:WATER), H2O, charge 0, SMILES [H]O[H]
EC numbers: 3.6.3.37 (Transferred entry: 7.6.2.6)

The same reaction in each source database:
- ModelSEED rxn18678 (guanine-transporting ATPase; 3.6.3.37-RXN.ce; ATP phosphohydrolase (guanine-importing)): H2O [inside] + ATP [inside] + Guanine [outside] = ADP [inside] + Phosphate [inside] + H+ [inside] + Guanine [inside]
